A KEGG ortholog group

## Pathways
- Ribosome (map03010)

## Diseases
- Combined oxidative phosphorylation deficiency (H00891)

## Functional classification
- KEGG Orthology (KO) > Brite Hierarchies > Protein families: genetic information processing > Ribosome
- Ribosome > Ribosomal proteins > Mitochondria/ Chloroplast > Large subunit
- Ribosome > Ribosomal proteins > Bacteria > Large subunit
- Ribosome > Ribosomal proteins > Archaea > Large subunit
- Ribosomal proteins [br01610.html] > Ribosomal proteins in prokaryotes and eukaryotes

This ortholog is large subunit ribosomal protein L3.
KEGG ortholog K02906
Symbol: RP-L3, MRPL3, rplC

## Genes in model organisms
- Homo sapiens (human): MRPL3
- Mus musculus (house mouse): Mrpl3
- Drosophila melanogaster (fruit fly): mRpL3
- Caenorhabditis elegans (nematode): mrps-18C
- Saccharomyces cerevisiae (budding yeast): MRPL9
- Arabidopsis thaliana (thale cress): AT2G43030, RPL3P
- Escherichia coli K-12 MG1655: rplC
- Bacillus subtilis subsp. subtilis 168: rplC
- Rattus norvegicus (rat): Mrpl3
- Danio rerio (zebrafish): mrpl3
- Schizosaccharomyces pombe (fission yeast): mrpl9
- Oryza sativa japonica (Japanese rice): 4327104, 4328236
- Mycobacterium tuberculosis H37Rv: rplC
- Pseudomonas aeruginosa PAO1: rplC
- Synechocystis sp. PCC 6803: rpl3

## Cross-references
- COG: COG0087
- GO: 0005762 0022625

## References
- Redko Y and Condon C. Ribosomal protein L3 bound to 23S precursor rRNA stimulates its maturation by Mini-III ribonuclease. Mol Microbiol 71:1145-54 (2009) doi:10.1111/j.1365-2958.2008.06591.x
